Organism: Paraburkholderia phymatum (strain DSM 17167 / CIP 108236 / LMG 21445 / STM815) (Burkholderia phymatum)

Sub-pathway: 1-deoxy-D-xylulose 5-phosphate from D-glyceraldehyde 3-phosphate and pyruvate
Step 1 of 1: 1-deoxy-D-xylulose-5-phosphate synthase, gene dxs (Bphy_3948), UniProt B2JP68, EC 2.2.1.7
  D-glyceraldehyde 3-phosphate + pyruvate + H(+) = 1-deoxy-D-xylulose 5-phosphate + CO2 [RHEA:12605]
  Cofactors: Mg(2+), thiamine diphosphate
  Function: Catalyzes the acyloin condensation reaction between C atoms 2 and 3 of pyruvate and glyceraldehyde 3-phosphate to yield 1-deoxy-D-xylulose-5-phosphate (DXP).
  Evidence for the pathway: by sequence model

Pathway: 1-deoxy-D-xylulose 5-phosphate biosynthesis (metabolic intermediate biosynthesis) in Paraburkholderia phymatum (strain DSM 17167 / CIP 108236 / LMG 21445 / STM815) (Burkholderia phymatum).
